spirapril
Homo sapiens, Comparative Toxicogenomics Database, MeSH C052555

Interactions in context:
- spirapril inhibits the reaction [SLC15A1 protein results in increased uptake of glycylsarcosine] (PMID 18713951)
- spirapril inhibits the reaction [SLC15A2 protein results in increased uptake of glycylsarcosine] (PMID 18713951)

Effects on cell and tissue processes:
- [spirapril co-treated with Hydrochlorothiazide] results in decreased regulation of blood pressure, in Blood Vessels (PMID 2238185)
- spirapril results in decreased regulation of blood pressure, in Blood Vessels (PMID 2238185)
